Increased, Pancreatic acinar tumors
Key event 1063, AOP-Wiki

Level of organisation: Organ
Organ: pancreas
Component: object Carcinoma (D002277), action increased
Upstream events: Increased, Cellular proliferation / hyperplasia of acinar cells

Part of:
- PPARalpha activation leading to pancreatic acinar tumors in the rat and mouse (AOP 166, as adverse outcome)